# CDK12
Organism: Homo sapiens
Modification: phosphorylation
Protein name: Cyclin-dependent kinase 12

Substrates and sites (the sources may list a subunit or partner of the modifying enzyme):
- AMPH: Ser272 [HPRD, PhosphoSite, phosphoELM]; Ser276 [HPRD, PhosphoSite, phosphoELM]; Ser285 [HPRD, PhosphoSite, phosphoELM]
- CDK12: Ser274 [HPRD, KEA, PhosphoSite, phosphoELM; PMID 17192257, 18691976, 19651622, 20230923]; Ser276 [HPRD, KEA, PhosphoSite, phosphoELM; PMID 17322306, 18691976, 19651622, 20230923, 17192257]; Ser383 [HPRD, KEA, PhosphoSite, phosphoELM; PMID 17192257, 18669648, 18691976, 19651622, 20068231, 20230923]; Ser385 [HPRD, KEA, PhosphoSite, phosphoELM; PMID 17192257, 18669648, 18691976, 19651622, 20068231, 20230923]; Ser681 [HPRD, KEA, PhosphoSite, phosphoELM; PMID 17192257, 18452278, 18669648, 18691976, 19413330, 19651622, 19664995, 20068231]; Ser685 [HPRD, KEA, PhosphoSite, phosphoELM; PMID 17192257, 18452278, 18669648, 18691976, 19413330, 19651622, 19664995, 20068231]; Thr893 [HPRD, KEA, PhosphoSite, phosphoELM; PMID 17322306, 18452278, 18669648, 18691976, 18767875, 19651622, 19664995, 20068231, 17192257]
- CDK16: Ser169 [HPRD, PhosphoSite, phosphoELM]
- CSNK2A1: Thr344 [HPRD, PhosphoSite, phosphoELM]; Thr360 [HPRD, PhosphoSite, phosphoELM]; Ser362 [HPRD, PhosphoSite, phosphoELM]; Ser370 [HPRD, PhosphoSite, phosphoELM]
- CSNK2B: Ser209 [HPRD, PhosphoSite, phosphoELM]
- DAB1: Ser491 [HPRD, PhosphoSite, phosphoELM]; Ser515 [HPRD, phosphoELM]
- ESR1: Ser104 [HPRD, PhosphoSite, phosphoELM]; Ser106 [HPRD, PhosphoSite, phosphoELM]
- FZR1: Ser151 [HPRD, PhosphoSite, phosphoELM]; Ser163 [HPRD, PhosphoSite, phosphoELM]
- GRIN2A: Ser1232 [HPRD, phosphoELM]
- KIF11: Thr926 [HPRD, PhosphoSite, phosphoELM]
- LMNA: Thr19 [HPRD, PhosphoSite, phosphoELM]; Ser22 [HPRD, PhosphoSite, phosphoELM]
- LMNB1: Ser23 [HPRD, PhosphoSite, phosphoELM]; Ser393 [HPRD, PhosphoSite, phosphoELM]
- MAP2K1: Thr286 [HPRD, PhosphoSite, phosphoELM]
- MAPT: Ser537 [HPRD, PhosphoSite, phosphoELM]; Thr540 [HPRD, PhosphoSite, phosphoELM]; Thr547 [HPRD, PhosphoSite, phosphoELM]; Thr552 [HPRD, PhosphoSite, phosphoELM]; Thr566 [HPRD, PhosphoSite, phosphoELM]; Ser570 [HPRD, PhosphoSite, phosphoELM]; Thr708 [HPRD, PhosphoSite, phosphoELM]; Ser731 [HPRD, PhosphoSite, phosphoELM]; Ser739 [HPRD, PhosphoSite, phosphoELM]
- MIR9-1HG: Ser60 [phosphoELM]
- MYOD1: Ser201 [phosphoELM]
- NES: Thr315 [HPRD, PhosphoSite, phosphoELM]; Thr1299 [HPRD, phosphoELM]
- PAK1: Thr212 [HPRD, PhosphoSite, phosphoELM]
- PAK2: Thr134 [PhosphoSite, REACH, SIGNOR; PMID 32483448]; Thr169 [PhosphoSite, REACH, SIGNOR; PMID 32483448]
- POLR2A: Ser1616 [PhosphoSite, SIGNOR; PMID 32917631]; Ser1619 [PhosphoSite]; Ser1623 [SIGNOR; PMID 32917631]; Ser1644 [SIGNOR; PMID 32917631]; Ser1651 [SIGNOR; PMID 32917631]; Ser1665 [SIGNOR; PMID 32917631]; Ser1672 [SIGNOR; PMID 32917631]; Ser1693 [SIGNOR; PMID 32917631]; Ser1714 [SIGNOR; PMID 32917631]; Ser1721 [SIGNOR; PMID 32917631]; Ser1735 [SIGNOR; PMID 32917631]; Ser1763 [SIGNOR; PMID 32917631]; Ser1784 [SIGNOR; PMID 32917631]; Ser1861 [SIGNOR; PMID 22012619, 32917631]; Ser1868 [SIGNOR; PMID 22012619, 32917631]; Ser1875 [SIGNOR; PMID 22012619, 32917631]; Ser1878 [SIGNOR; PMID 22012619, 32917631]; Ser1882 [SIGNOR; PMID 22012619, 32917631]; Ser1889 [SIGNOR; PMID 22012619, 32917631]; Ser1896 [SIGNOR; PMID 22012619, 32917631]; Ser1910 [SIGNOR; PMID 22012619, 32917631]; Ser1917 [SIGNOR; PMID 22012619, 32917631]; Ser1924 [SIGNOR; PMID 22012619, 32917631]; Ser1931 [SIGNOR; PMID 22012619, 32917631]; Ser1941 [SIGNOR; PMID 22012619, 32917631]; Ser1948 [SIGNOR; PMID 22012619, 32917631]
- PPP1CA: Thr331 [HPRD, PhosphoSite, phosphoELM]
- PPP1R1B: Thr75 [HPRD, PhosphoSite, phosphoELM]
- PSEN1: Thr354 [HPRD, PhosphoSite, phosphoELM]
- PTPN1: Ser386 [HPRD, PhosphoSite, phosphoELM]
- RAB4A: Ser204 [HPRD, PhosphoSite, phosphoELM]
- RB1: Ser249 [HPRD, PhosphoSite, phosphoELM]; Thr252 [HPRD, PhosphoSite, phosphoELM]; Thr373 [HPRD, PhosphoSite, phosphoELM]; Ser807 [HPRD, PhosphoSite, phosphoELM]; Ser811 [HPRD, PhosphoSite, phosphoELM]
- RBL2: Ser413 [HPRD, PhosphoSite, phosphoELM]; Thr417 [HPRD, PhosphoSite, phosphoELM]; Thr642 [HPRD, PhosphoSite, phosphoELM]; Ser662 [HPRD, PhosphoSite, phosphoELM]; Ser688 [HPRD, PhosphoSite, phosphoELM]; Thr694 [HPRD, PhosphoSite, phosphoELM]; Ser1044 [HPRD, PhosphoSite, phosphoELM]; Ser1068 [HPRD, PhosphoSite, phosphoELM]; Ser1080 [HPRD, PhosphoSite, phosphoELM]; Thr1097 [HPRD, PhosphoSite, phosphoELM]; Ser1112 [HPRD, PhosphoSite, phosphoELM]
- SRC: Ser75 [HPRD, PhosphoSite, phosphoELM]
- STMN1: Ser38 [HPRD, PhosphoSite, phosphoELM]
- SYN1: Ser551 [HPRD, PhosphoSite, phosphoELM]
- TP53: Ser33 [HPRD, PhosphoSite, phosphoELM]